SynGO synapse annotation of Syt9
GO-CAM causal activity model. Organism: Mus musculus.
Rationale: The authors identify syt-9 (previously reported as syt-V) as functional Ca2+ sensor in evoked NT release in rescue experiments carried out in a syt-1 KO background. Xu et al infect syt-1 KO neurons with various syts and observe rescue of fast synchrounous neuronal transmission (IPSCs and EPSCs evoked by single action potentials (APs)) only upon expression of syt-1, syt-2 or syt-9. Interestingly, the authors demonstrate that all three syt isoforms rescue not only the amount of synaptic transmission (measured as synaptic charge transfer, Fig. 1B-C), but also the fast kinetics of release (Fig. 1D). Furthermore, the rescue with syt-9 reverses all effects from syt-1 KO such as loss of initial phase of release during high Hz stimulus, changed paired-pulse ratio between the first two stimuli and ratio of delayed release to the first response (Fig. 2 B, C, D, H) without any effect on asynchronous release. In order to determine the effect of syt-9 deletion on Ca2+-triggered exocytosis, the authors generated conditional knock-in mice: Cultured striatal neurons obtained from these mice were infected with lentiviral constructs encoding either WT or inactive Cre-recombinase in order to obtain a test and control neuronal culture, respectively. By comparison of IPSCs evoked by single APs in WT and KI neurons, Xu et al show that KI itself does not perturb synaptic transmission. When the rescue construct is not induced, a severe decrease in synaptic amplitude and synaptic charge transfer of evoked IPSCs is observed (Fig. 7A and B). The authors exclude effect on synaptic transmission from altered size of RRP (in KI and WT striatal neurons) as recordings after hypertonic sucrose treatment reveal no differences. Based on these findings, Xu et al suggest that syt-9 deletion results specifically in impairment of Ca2+-triggered release (decreased release probability causes decrease in fast synchronous release).. Experimental description: Materials and Methods (Neuronal Cultures and Lentiviral Infection Primary striatal neurons were isolated from newborn homozygous synaptotagmin- 9 KI mice, dissociated by trysin digestion, and plated on Poly-D-lysine-coated glass coverslips
Gene products: Syt9

Annotated activities:
1. activity of Syt9 [cell-based assay, electrophysiology assay, knockout, patch-clamp recording: PMID 17521570]
   part of: calcium-dependent activation of synaptic vesicle fusion (occurs in diencephalon) [PMID 17521570]
2. activity of Syt9 [cell-based assay, electrophysiology assay, knockout, patch-clamp recording: PMID 17521570]
   part of: calcium-dependent activation of synaptic vesicle fusion (occurs in hippocampal mossy fiber to CA3 synapse) [PMID 17521570]
3. activity of Syt9 [cell-based assay, electrophysiology assay, knockout, patch-clamp recording: PMID 17521570]
   part of: calcium-dependent activation of synaptic vesicle fusion (occurs in olfactory bulb) [PMID 17521570]
4. activity of Syt9 [cell-based assay, electrophysiology assay, knockout, patch-clamp recording: PMID 17521570]
   part of: calcium-dependent activation of synaptic vesicle fusion (occurs in striatum) [PMID 17521570]